Phosphoglucosamine mutase (glmM, b3176, UniProt P31120)

Organism: Escherichia coli K-12 MG1655
EC: 5.4.2.10
General function: Involved in intramolecular transferase activity, phosphotransferases
Specific function: Catalyzes the conversion of glucosamine-6-phosphate to glucosamine-1-phosphate. Can also catalyze the formation of glucose-6-P from glucose-1-P, although at a 1400-fold lower rate

Reactions:
alpha-D-Glucosamine 1-phosphate <=> Glucosamine 6-phosphate
D-glucosamine 6-phosphate <=> Glucosamine-1P

Pathways:
1,6-anhydro-N-acetylmuramic acid recycling (PW002064); Amino sugar and nucleotide sugar metabolism I (PW000886); Lipopolysaccharide biosynthesis (PW000831); O-antigen building blocks biosynthesis (PW002089); lipopolysaccharide biosynthesis II (PW001905); lipopolysaccharide biosynthesis III (PW002059); peptidoglycan biosynthesis I (PW000906); peptidoglycan biosynthesis I 2 (PW002062); Amino sugar and nucleotide sugar metabolism (ec00520); Lipopolysaccharide biosynthesis (ec00540); Metabolic pathways (eco01100)

Metabolites:
alpha-D-Glucosamine 1-phosphate; alpha-D-Glucose 1,6-bisphosphate; beta-D-Fructose 2-phosphate; Glucosamine 6-phosphate; Glucosamine-1P; N-Acetyl-glucosamine 1-phosphate

Gene Ontology:
Function: binding; catalytic activity; cation binding; intramolecular transferase activity; intramolecular transferase activity, phosphotransferases; ion binding; isomerase activity; magnesium ion binding; metal ion binding; phosphoglucosamine mutase activity
Process: carbohydrate metabolic process; metabolic process; primary metabolic process

References:
PMID 9278503, PMID 8244950, PMID 16738553, PMID 10231382, PMID 10671448, PMID 8550580